H2BC17: pathway-derived functional interactions
Reactome functional interaction network. Organism: Homo sapiens.

H2BC17 is acted on by [catalysis] ATF2.
H2BC17 is functionally linked, without direction, to [same complex, shared input] CDC73, CTR9, LEO1, PAF1, RNF20, RNF40, RPS27A, RTF1, SKIC8, UBA52, UBB, UBC, UBE2A, UBE2B, WAC.